Organism: Homo sapiens

Regulation collected from pathway and interaction resources:
1. AR (Androgen receptor) regulates transcription of [this gene product] [HTRIdb; PMID 20610535]
2. Binding partners, no direction known: BBS4 [HINT, IntAct; PMID 19081074, 22500027, 29039417, 31951201]

Intercellular roles and location: intracellular

Target: BBIP1
Identifier: A8MTZ0
Protein name: BBSome-interacting protein 1